Variant: ACOX2 deficiency
KEGG variant 8309v1, Homo sapiens
Type: Loss of function
Gene: ACOX2  acyl-CoA oxidase 2

Variations
mutations; OmimVar: 601641

Networks
Bile acid biosynthesis (nt06022)

Diseases
Congenital bile acid synthesis defect (H00628)

References
Monte MJ et al. ACOX2 deficiency: An inborn error of bile acid synthesis identified in an adolescent with persistent hypertransaminasemia. J Hepatol 66:581-588 (2017) PMID:27884763
